Organism: Homo sapiens
Source: UniProt tissue, tissue

Members (2):
EXOSC5, KDSR

Category: Normal hematopoietic tissues